Tetrahydrofolate interconversion in Caenorhabditis elegans

Class: One-carbon metabolism

Member: Serine hydroxymethyltransferase, gene mel-32, UniProt P50432, EC 2.1.2.1
  (6R)-5,10-methylene-5,6,7,8-tetrahydrofolate + glycine + H2O = (6S)-5,6,7,8-tetrahydrofolate + L-serine [RHEA:15481]
  Cofactors: pyridoxal 5'-phosphate
  Function: Interconversion of serine and glycine.
Member: Probable methylenetetrahydrofolate reductase (NADPH), gene mthf-1, UniProt Q17693, EC 1.5.1.53
  (6R)-5,10-methylene-5,6,7,8-tetrahydrofolate + NADPH + H(+) => (6S)-5-methyl-5,6,7,8-tetrahydrofolate + NADP(+) [RHEA:19817]
  Cofactors: FAD
  Evidence for the pathway: by similarity
